One subsystem of iECSF_1327, a genome-scale metabolic model of Escherichia coli SE15: 50 reactions and 93 genes.

- ADP [cytosol] + 4 H+ [periplasm] + Phosphate [cytosol] ⇌ ATP [cytosol] + H2O [cytosol] + 3 H+ [cytosol]. ATP synthase (four protons for one ATP) (periplasm) (EC 3.6.3.14), encoded by ((ECSF_3584 and ECSF_3585 and ECSF_3586) and (ECSF_3579 and ECSF_3580 and ECSF_3581 and ECSF_3582 and ECSF_3583) and ECSF_3587) or ((ECSF_3584 and ECSF_3585 and ECSF_3586) and (ECSF_3579 and ECSF_3580 and ECSF_3581 and ECSF_3582 and ECSF_3583)).
- Gamma-butyrobetainyl-CoA + L-Carnitine ⇌ L-Carnitinyl-CoA + Gamma-butyrobetaine in the cytosol. Gamma-butyrobetainyl-CoA: carnitine CoA transferase (EC 2.8.3.21), encoded by ECSF_0043.
- L-Carnitinyl-CoA ⇌ D-carnitinyl-CoA in the cytosol. Carnitine-CoA racemase (EC 5.1.1), encoded by ECSF_0041.
- L-Carnitine + Crotonobetainyl-CoA ⇌ L-Carnitinyl-CoA + Crotonobetaine in the cytosol. Crotonobetainyl-CoA: carnitine CoA transferase (EC 2.8.3.21), encoded by ECSF_0043.
- L-Carnitinyl-CoA ⇌ Crotonobetainyl-CoA + H2O in the cytosol. Carnityl-CoA dehydratse (EC 4.2.1.149), encoded by ECSF_0041.
- ATP + Coenzyme A + Crotonobetaine → ADP + Crotonobetainyl-CoA + Phosphate in the cytosol. Crotonobetaine-CoA Ligase, encoded by ECSF_0042.
- ATP + Coenzyme A + L-Carnitine → ADP + L-Carnitinyl-CoA + Phosphate in the cytosol. Carnitine-CoA Ligase, encoded by ECSF_0042.
- ATP + Coenzyme A + D-Carnitine → ADP + D-carnitinyl-CoA + Phosphate in the cytosol. D-Carnitine-CoA Ligase, encoded by ECSF_0042.
- 2 H+ [cytosol] + 0.5 O2 [cytosol] + Ubiquinol-8 [cytosol] → H2O [cytosol] + 2 H+ [periplasm] + Ubiquinone-8 [cytosol]. Cytochrome oxidase bd (ubiquinol-8: 2 protons) (periplasm), encoded by (ECSF_0892 and ECSF_0893) or (ECSF_0666 and ECSF_0667).
- 4 H+ [cytosol] + 0.5 O2 [cytosol] + Ubiquinol-8 [cytosol] → H2O [cytosol] + 4 H+ [periplasm] + Ubiquinone-8 [cytosol]. Cytochrome oxidase bo3 (ubiquinol-8: 4 protons) (periplasm), encoded by ECSF_0389 and ECSF_0390 and ECSF_0391 and ECSF_0392.
- Glycerol 3-phosphate + Ubiquinone-8 → Dihydroxyacetone phosphate + Ubiquinol-8 in the cytosol. Glycerol-3-phosphate dehydrogenase (ubiquinone-8), encoded by (ECSF_2121 and ECSF_2122 and ECSF_2123) or ECSF_3245.
- D-Glucose [periplasm] + H2O [periplasm] + Ubiquinone-8 [cytosol] → D-Gluconate [periplasm] + H+ [periplasm] + Ubiquinol-8 [cytosol]. Glucose dehydrogenase (ubiquinone-8 as acceptor) (periplasm), encoded by ECSF_0137 or ECSF_0762.
- Formate [periplasm] + 2 H+ [cytosol] + Ubiquinone-8 [cytosol] → CO2 [periplasm] + H+ [periplasm] + Ubiquinol-8 [cytosol]. Formate dehydrogenase (quinone-8) (periplasm), encoded by (ECSF_3749 and ECSF_3750 and ECSF_1388) or (ECSF_1388 and ECSF_1389 and ECSF_1390).
- Hydrogen [cytosol] + 2 H+ [cytosol] + Ubiquinone-8 [cytosol] → 2 H+ [periplasm] + Ubiquinol-8 [cytosol]. Hydrogenase (ubiquinone-8: 2 protons) (periplasm), encoded by (ECSF_0886 and ECSF_0887 and ECSF_0888) or (ECSF_2825 and ECSF_2826 and ECSF_2827 and ECSF_2828) or (ECSF_2512 and ECSF_2513 and ECSF_2514 and ECSF_2515 and ECSF_2516 and ECSF_2517).
- L-Lactate + Ubiquinone-8 → Pyruvate + Ubiquinol-8 in the cytosol. L-Lactate dehydrogenase (ubiquinone) (EC 1.1.2.3), encoded by ECSF_3441 or (ECSF_0280 and ECSF_0281 and ECSF_0282).
- H2O + Pyruvate + Ubiquinone-8 → Acetate + CO2 + Ubiquinol-8 in the cytosol. Pyruvate oxidase, encoded by ECSF_0796.
- D-Lactate + Ubiquinone-8 → Pyruvate + Ubiquinol-8 in the cytosol. D-lactate dehydrogenase, encoded by ECSF_2016.
- H+ + Nicotinamide adenine dinucleotide - reduced + Ubiquinone-8 → Nicotinamide adenine dinucleotide + Ubiquinol-8 in the cytosol. NADH dehydrogenase (ubiquinone-8 ), encoded by ECSF_1009.
- H+ + Nicotinamide adenine dinucleotide phosphate - reduced + Ubiquinone-8 → Nicotinamide adenine dinucleotide phosphate + Ubiquinol-8 in the cytosol. NADPH Quinone Reductase (Ubiquinone-8), encoded by ECSF_2864.
- 4 H+ [cytosol] + Nicotinamide adenine dinucleotide - reduced [cytosol] + Ubiquinone-8 [cytosol] → 3 H+ [periplasm] + Nicotinamide adenine dinucleotide [cytosol] + Ubiquinol-8 [cytosol]. NADH dehydrogenase (ubiquinone-8 & 3 protons) (periplasm) (EC 1.6.5.3), encoded by ECSF_2153 and ECSF_2154 and ECSF_2155 and ECSF_2156 and ECSF_2157 and ECSF_2158 and ECSF_2159 and ECSF_2160 and ECSF_2161 and ECSF_2162 and ECSF_2163 and ECSF_2164 and ECSF_2165.
- Nicotinamide adenine dinucleotide + Nicotinamide adenine dinucleotide phosphate - reduced → Nicotinamide adenine dinucleotide - reduced + Nicotinamide adenine dinucleotide phosphate in the cytosol. NAD transhydrogenase (EC 1.6.1.3, 1.6.1.2, 1.6.1.1), encoded by ECSF_3823 or (ECSF_1463 and ECSF_1464).
- 2 H+ [cytosol] + Nitrate [cytosol] + Ubiquinol-8 [cytosol] → H2O [cytosol] + 2 H+ [periplasm] + Nitrite [cytosol] + Ubiquinone-8 [cytosol]. Nitrate reductase (Ubiquinol-8) (periplasm), encoded by (ECSF_1381 and ECSF_1382 and ECSF_1203 and ECSF_1202) or (ECSF_1202 and ECSF_1203 and ECSF_1204 and ECSF_1205).
- 5 H+ + 3 Nicotinamide adenine dinucleotide - reduced + Nitrite → 2 H2O + 3 Nicotinamide adenine dinucleotide + Ammonium in the cytosol. Nitrite Reductase (NADH) (EC 1.7.1.4, 1.7.1.15), encoded by ECSF_3192 and ECSF_3193.
- ATP + Diphosphate ⇌ ADP + Inorganic triphosphate in the cytosol. Polyphosphate kinase, encoded by ECSF_2342.
- ATP + Phosphate ⇌ ADP + Diphosphate in the cytosol. Polyphosphate kinase, encoded by ECSF_2342.
- 2 O2 + Ubiquinol-8 → 2 H+ + 2 Superoxide anion + Ubiquinone-8 in the cytosol. Quinol monooxygenase (Ubiquinol-8), encoded by ECSF_2865.
- Ubiquinone-8 + Succinate → Fumarate + Ubiquinol-8 in the cytosol. Succinate dehydrogenase (irreversible), encoded by ECSF_0654 and ECSF_0655 and ECSF_0656 and ECSF_0657.
- 2 H+ [periplasm] + Nicotinamide adenine dinucleotide - reduced [cytosol] + Nicotinamide adenine dinucleotide phosphate [cytosol] → 2 H+ [cytosol] + Nicotinamide adenine dinucleotide [cytosol] + Nicotinamide adenine dinucleotide phosphate - reduced [cytosol]. NAD(P) transhydrogenase (periplasm) (EC 1.6.1.1), encoded by ECSF_1463 and ECSF_1464.
- H+ + Nicotinamide adenine dinucleotide phosphate - reduced + Oxidized thioredoxin → Nicotinamide adenine dinucleotide phosphate + Reduced thioredoxin in the cytosol. Thioredoxin reductase (NADPH) (EC 1.8.1.9, 1.6.4.5), encoded by (ECSF_3620 and ECSF_0812) or (ECSF_0812 and ECSF_2421).
- 2 H+ [cytosol] + Menaquinol 8 [cytosol] + 0.5 O2 [cytosol] → H2O [cytosol] + 2 H+ [periplasm] + Menaquinone 8 [cytosol]. Cytochrome oxidase bd (menaquinol-8: 2 protons) (periplasm), encoded by ECSF_0892 and ECSF_0893.
- Glycerol 3-phosphate + Menaquinone 8 → Dihydroxyacetone phosphate + Menaquinol 8 in the cytosol. Glycerol-3-phosphate dehydrogenase (menaquinone-8), encoded by ECSF_2121 and ECSF_2122 and ECSF_2123.
- Dimethyl sulfoxide + Menaquinol 8 → Dimethyl sulfide + H2O + Menaquinone 8 in the cytosol. Dimethyl sulfoxide reductase (Menaquinol 8), encoded by ECSF_1446 and ECSF_1447 and ECSF_1449 and ECSF_1450.
- Formate [periplasm] + 2 H+ [cytosol] + Menaquinone 8 [cytosol] → CO2 [periplasm] + H+ [periplasm] + Menaquinol 8 [cytosol]. Formate Dehydrogenase (menaquinone-8) (periplasm), encoded by (ECSF_1388 and ECSF_1389 and ECSF_1390) or (ECSF_3749 and ECSF_3750 and ECSF_1388).
- Dimethyl sulfoxide [periplasm] + Menaquinol 8 [cytosol] → Dimethyl sulfide [periplasm] + H2O [periplasm] + Menaquinone 8 [cytosol]. Dimethyl sulfoxide reductase (Menaquinol 8) (periplasm), encoded by ECSF_1732 and ECSF_1733.
- Hydrogen [cytosol] + 2 H+ [cytosol] + Menaquinone 8 [cytosol] → 2 H+ [periplasm] + Menaquinol 8 [cytosol]. Hydrogenase (menaquinone8: 2 protons) (periplasm), encoded by (ECSF_0886 and ECSF_0887 and ECSF_0888) or (ECSF_2825 and ECSF_2826 and ECSF_2827 and ECSF_2828).
- 2 H+ [cytosol] + Menaquinol 8 [cytosol] + Nitrate [cytosol] → H2O [cytosol] + 2 H+ [periplasm] + Menaquinone 8 [cytosol] + Nitrite [cytosol]. Nitrate reductase (Menaquinol-8) (periplasm), encoded by (ECSF_1381 and ECSF_1382 and ECSF_1203 and ECSF_1202) or (ECSF_1202 and ECSF_1203 and ECSF_1204 and ECSF_1205).
- L-Lactate + Menaquinone 8 → Menaquinol 8 + Pyruvate in the cytosol. L-Lactate dehydrogenase (menaquinone) (EC 1.1.2.3), encoded by ECSF_3441 or (ECSF_0280 and ECSF_0281 and ECSF_0282).
- Menaquinol 8 + 2 O2 → 2 H+ + Menaquinone 8 + 2 Superoxide anion in the cytosol. Quinol monooxygenase (menaquinol 8), encoded by ECSF_2865.
- H+ + Menaquinone 8 + Nicotinamide adenine dinucleotide phosphate - reduced → Menaquinol 8 + Nicotinamide adenine dinucleotide phosphate in the cytosol. NADPH Quinone Reductase (Menaquinone-8), encoded by ECSF_2864.
- H+ + Menaquinol 8 + Trimethylamine N-oxide → H2O + Menaquinone 8 + Trimethylamine in the cytosol. Trimethylamine N-oxide reductase (menaquinol 8), encoded by ECSF_1446 and ECSF_1447 and ECSF_1449 and ECSF_1450.
- H+ + Menaquinone 8 + Nicotinamide adenine dinucleotide - reduced → Menaquinol 8 + Nicotinamide adenine dinucleotide in the cytosol. NADH dehydrogenase (menaquinone-8 & 0 protons), encoded by ECSF_1009.
- H+ [periplasm] + Menaquinol 8 [cytosol] + Trimethylamine N-oxide [periplasm] → H2O [periplasm] + Menaquinone 8 [cytosol] + Trimethylamine [periplasm]. Trimethylamine N-oxide reductase (menaquinol 8) (periplasm), encoded by (ECSF_0903 and ECSF_0904) or (ECSF_1732 and ECSF_1733).
- 4 H+ [cytosol] + Menaquinone 8 [cytosol] + Nicotinamide adenine dinucleotide - reduced [cytosol] → 3 H+ [periplasm] + Menaquinol 8 [cytosol] + Nicotinamide adenine dinucleotide [cytosol]. NADH dehydrogenase (menaquinone-8 & 3 protons) (periplasm) (EC 1.6.5.3), encoded by ECSF_2153 and ECSF_2154 and ECSF_2155 and ECSF_2156 and ECSF_2157 and ECSF_2158 and ECSF_2159 and ECSF_2160 and ECSF_2161 and ECSF_2162 and ECSF_2163 and ECSF_2164 and ECSF_2165.
- 2-Demethylmenaquinol 8 [cytosol] + Dimethyl sulfoxide [periplasm] → 2-Demethylmenaquinone 8 [cytosol] + Dimethyl sulfide [periplasm] + H2O [periplasm]. Dimethyl sulfoxide reductase (Demethylmenaquinol 8) (periplasm), encoded by ECSF_1732 and ECSF_1733.
- 2-Demethylmenaquinone 8 + Glycerol 3-phosphate → 2-Demethylmenaquinol 8 + Dihydroxyacetone phosphate in the cytosol. Glycerol-3-phosphate dehydrogenase (demethylmenaquinone-8) (EC 1.1.99.5), encoded by ECSF_2121 and ECSF_2122 and ECSF_2123.
- 2-Demethylmenaquinol 8 [cytosol] + H+ [periplasm] + Trimethylamine N-oxide [periplasm] → 2-Demethylmenaquinone 8 [cytosol] + H2O [periplasm] + Trimethylamine [periplasm]. Trimethylamine N-oxide reductase (demethylmenaquinol 8) (periplasm), encoded by (ECSF_0903 and ECSF_0904) or (ECSF_1732 and ECSF_1733).
- 2-Demethylmenaquinone 8 [cytosol] + Hydrogen [cytosol] + 2 H+ [cytosol] → 2-Demethylmenaquinol 8 [cytosol] + 2 H+ [periplasm]. Hydrogenase (Demethylmenaquinone-8: 2 protons) (periplasm) (EC 1.18.99.1), encoded by (ECSF_0886 and ECSF_0887 and ECSF_0888) or (ECSF_2825 and ECSF_2826 and ECSF_2827 and ECSF_2828).
- 2-Demethylmenaquinone 8 [cytosol] + 4 H+ [cytosol] + Nicotinamide adenine dinucleotide - reduced [cytosol] → 2-Demethylmenaquinol 8 [cytosol] + 3 H+ [periplasm] + Nicotinamide adenine dinucleotide [cytosol]. NADH dehydrogenase (demethylmenaquinone-8 & 3 protons) (periplasm) (EC 1.6.5.3), encoded by ECSF_2153 and ECSF_2154 and ECSF_2155 and ECSF_2156 and ECSF_2157 and ECSF_2158 and ECSF_2159 and ECSF_2160 and ECSF_2161 and ECSF_2162 and ECSF_2163 and ECSF_2164 and ECSF_2165.
- 2-Demethylmenaquinone 8 + H+ + Nicotinamide adenine dinucleotide - reduced → 2-Demethylmenaquinol 8 + Nicotinamide adenine dinucleotide in the cytosol. NADH dehydrogenase (demethylmenaquinone-8 & 0 protons), encoded by ECSF_1009.
- 2-Demethylmenaquinone 8 + H+ + Nicotinamide adenine dinucleotide phosphate - reduced → 2-Demethylmenaquinol 8 + Nicotinamide adenine dinucleotide phosphate in the cytosol. NADPH Quinone Reductase (2-Demethylmenaquinone-8), encoded by ECSF_2864.

Genes: ECSF_3584, ECSF_3585, ECSF_3586, ECSF_3579, ECSF_3580, ECSF_3581, ECSF_3582, ECSF_3583, ECSF_3587, ECSF_0043, ECSF_0042, ECSF_0041, ECSF_0892, ECSF_0893, ECSF_0666, ECSF_0667, ECSF_0389, ECSF_0390, ECSF_0391, ECSF_0392, ECSF_1446, ECSF_1447, ECSF_1449, ECSF_1450, ECSF_1732, ECSF_1733, ECSF_2121, ECSF_2122, ECSF_2123, ECSF_3245, ECSF_0137, ECSF_0762, ECSF_3749, ECSF_3750, ECSF_1388, ECSF_1389, ECSF_1390, ECSF_0886, ECSF_0887, ECSF_0888, ECSF_2825, ECSF_2826, ECSF_2827, ECSF_2828, ECSF_2512, ECSF_2513, ECSF_2514, ECSF_2515, ECSF_2516, ECSF_2517, ECSF_3441, ECSF_0280, ECSF_0281, ECSF_0282, ECSF_2016, ECSF_2153, ECSF_2154, ECSF_2155, ECSF_2156, ECSF_2157, ECSF_2158, ECSF_2159, ECSF_2160, ECSF_2161, ECSF_2162, ECSF_2163, ECSF_2164, ECSF_2165, ECSF_1009, ECSF_2864, ECSF_3823, ECSF_1463, ECSF_1464, ECSF_1381, ECSF_1382, ECSF_1203, ECSF_1202, ECSF_1204, ECSF_1205, ECSF_3192, ECSF_3193, ECSF_0796, ECSF_2342, ECSF_2865, ECSF_0654, ECSF_0655, ECSF_0656, ECSF_0657, ECSF_0903, ECSF_0904, ECSF_3620, ECSF_0812, ECSF_2421

Subsystem: Oxidative Phosphorylation